platyphylline
organism not stated, Comparative Toxicogenomics Database, MeSH C008937

Interactions in context:
- CYP3A4 protein results in increased metabolism of platyphylline (PMID 24308637)
